TAF1B: pathway-derived functional interactions
Reactome functional interaction network. Organism: Homo sapiens.

TAF1B acts on and is acted on by [activation, catalysis] H3-3A, H3C1, H3C15, H4C1.
TAF1B is acted on by [activation, same complex, shared input] ERCC6, TTF1.
TAF1B is acted on by [activation] CBX3, CHD3, CHD4, EHMT2, GSK3B, HDAC1, HDAC2, MBD3, MTA1, MTA2, MTA3, RBBP4, RBBP7.
TAF1B is acted on by [catalysis, same complex, shared input] KAT2B.
TAF1B is acted on by [catalysis] SIRT1.
TAF1B is functionally linked, without direction, to [same complex, shared input] BAZ1B, CAVIN1, CCNH, CDK7, DDX21, DEK, EP300, ERCC2, ERCC3, GTF2H1, GTF2H2, GTF2H3, GTF2H4, GTF2H5, KAT2A, MNAT1, MYBBP1A, MYO1C, POLR1A, POLR1B, POLR1C, POLR1D, POLR1E, POLR1F, POLR1G, POLR1H, POLR2E, POLR2F, POLR2H, POLR2K, POLR2L, RRN3, SF3B1, SMARCA5, TAF1A, TAF1C, TAF1D, TBP, UBTF.
TAF1B is functionally linked, without direction, to [shared input] ACTB.